# H2BC20P
Type: protein
Organism: Homo sapiens
Identifier: Q6DN03
Protein name: Putative histone H2B type 2-C

Curated causal relations that act on it:
1. SLBP (Histone RNA hairpin-binding protein) increases the expression of H2BC20P by translation regulation.
  Evidence (PMID 19155325; Homo sapiens, U2-OS cell): Synthesis of mature histone mRNA requires only a single processing reaction: an endonucleolytic cleavage between a conserved stem-loop and a purine-rich downstream element to form the 3' end. The stem-loop binding protein (SLBP) is required for processing, and following processing, histone mRNA is transported to the cytoplasm, where SLBP participates in translation of the histone mRNA We used radiolabeled probes generated by PCR targeting the open reading frame (ORF) to detect histones H2A, H2B, H3, H4, and H1 and used 7SK snRNA as a loading control (Fig. 2A). The abundance of histone H2A, H2B, H3, and H4 mRNAs is reduced to 37% to 70% of control levels in the SLBP knockdown cells when compared to the C2 control.
2. MSL acetyltransferase (complex: MSL1, MSL3, KAT8, MSL2) down-regulates the activity of H2BC20P by monoubiquitination at Lys35 (KKRKRSRkESYSIYV).
  Evidence (PMID 21726816; Homo sapiens): MSL1/2 ubiquitylates histone H2B on K 34. Importantly, only mono-ubiquitylation of H2B by MSL1/2 was detected in cells (data not shown), suggesting that MSL1/2, like RNF20/RNF40, was mainly a mono-ubiquitylase under physiological conditions.the MOF-MSL complex functions to promote both H4 K16ac and H2B K34ub. H2B K34ub, in turn, promotes H2B K120ub, H3 K4me3 and K79me2 to facilitate transcription elongation.